Candidate Homo sapiens genes, from OCR of the figure and alias matching: CYP27A1, CYP7A1, HSD3B7

Caption: Synthesis pathway of cholestanol and the site of action of chenodeoxycholic acid
Paper: Cerebrotendinous xanthomatosis: a literature review and case study. Anthony Matta, et al. Front Cardiovasc Med. 2024;11(NA). PMC11663867, F4
Pathway figure: Cerebrotendinous xanthomatosis: a literature review and case study
